PTP4A3 (Homo sapiens): relations recorded in HumanCyc
The pairs below are inferred automatically from reactions and complexes. Any citations are for those, not for the pair itself.

PTP4A3 catalyses a step that precedes the step catalysed by SELENOO [PMID 30270044]; TPST1 [PMID 9501187]; TPST2.